Fatty acid biosynthesis in Rickettsia typhi (strain ATCC VR-144 / Wilmington)

Class: Lipid metabolism

Member: Acyl carrier protein, gene acpP (RT0749), UniProt Q68VY6
  Location: Cytoplasm
  Function: Carrier of the growing fatty acid chain in fatty acid biosynthesis.
  Evidence for the pathway: by sequence model
Member: 3-oxoacyl-[acyl-carrier-protein] reductase FabG, gene fabG (RT0748), UniProt Q68VY7, EC 1.1.1.100
  a (3R)-hydroxyacyl-[ACP] + NADP(+) = a 3-oxoacyl-[ACP] + NADPH + H(+) [RHEA:17397]
  Function: Catalyzes the NADPH-dependent reduction of beta-ketoacyl-ACP substrates to beta-hydroxyacyl-ACP products, the first reductive step in the elongation cycle of fatty acid biosynthesis.
Member: Beta-ketoacyl-[acyl-carrier-protein] synthase III, gene fabH (RT0759), UniProt Q68VX7, EC 2.3.1.180
  malonyl-[ACP] + acetyl-CoA + H(+) = 3-oxobutanoyl-[ACP] + CO2 + CoA [RHEA:12080]
  Location: Cytoplasm
  Evidence for the pathway: by sequence model
Member: Enoyl-[acyl-carrier-protein] reductase [NADH] FabI, gene fabI (RT0353), UniProt Q68X10, EC 1.3.1.9
  a 2,3-saturated acyl-[ACP] + NAD(+) = a (2E)-enoyl-[ACP] + NADH + H(+) [RHEA:10240]
  Function: Catalyzes the reduction of a carbon-carbon double bond in an enoyl moiety that is covalently linked to an acyl carrier protein (ACP). Involved in the elongation cycle of fatty acid which are used in the lipid metabolism (By similarity).
